Candidate Homo sapiens genes, from OCR of the figure and alias matching: AKT1, SP1, JAK2, STAT3

Caption: Leptin-induced upregulation of VEGF expression in MT mainly involves the activation of HIF-1α and NFκB through leptin canonic (PI-3K/AKT1 and MAPK/ERK1) and non-canonic (JNK, p38 and to less extent PKC) signalling pathways. However, leptin-induced SP1 through leptin canonic signalling pathways (JAK2/STAT3, MAPK and PI-3K) signalling pathway is also involved in VEGF gene regulation in 4T1 cells. Leptin activation of PKC may be upstream to MAPK/ERK and p38 kinases that in turn activate HIF-1α and NFκB for the regulation of VEGF expression in MT.
Paper: Leptin upregulates VEGF in breast cancer via canonic and non-canonical signaling pathways and NFκB/HIF-1α activation. Ruben R. Gonzalez-Perez, et al. Cell Signal. ;22(9):1350-1362. PMC2928711, F9
Pathway figure: Leptin upregulates VEGF in breast cancer via canonic and non-canonical signaling pathways and NFKB/HIF-1A activation
